Pathway figure: Primary cilia play essential roles in various signaling pathways
Paper: Primary cilia in cancer: structures, functions, mechanisms, and therapeutic implications. Miaomiao Zheng, et al. Cancer Biol Med. 2025 Dec 15;22(12). PMC12724299, F3
Automatic matches of the figure's words to Homo sapiens gene names (unchecked): GSK3B, SUFU, GPR161, SMO, TULP3, APC, GRK2, CTNNB1

Caption: Primary cilia play essential roles in various signaling pathways. (A) Hh signaling in primary cilia. In the absence of Hh ligand (OFF), Ptch inhibits Smo, which remains inactive in the cytoplasm. Gpr161 is trafficked into cilia via the IFT-A complex and its adaptor Tulp3, where it activates Gαs and leads to PKA stimulation. Subsequently, the Sufu/Gli complex undergoes PKA-mediated phosphorylation and is transported to the ciliary tip. At the tip, further phosphorylation induces complex dissociation, thus allowing Gli transcription factors to be cleaved into repressor forms (GliR) that inhibit target gene expression. In the presence of Hh ligand (ON), after Shh ligand binding, Ptch degradation via the lysosomal pathway relieves its inhibition of Smo. Smo accumulates in the cilia, and its phosphorylation by CK1 and GRK2 leads to suppression of PKA and degradation of Sufu. Consequently, Gli is activated (GliA) and translocated into the nucleus, where it drives transcription of Hh target genes. (B) Wnt signaling in primary cilia. When Wnt ligands are absent (OFF), β-catenin is phosphorylated by the destruction complex (Axin, APC, CK1α, and GSK3β) and targeted for proteasomal degradation, thus preventing target gene expression. When Wnt ligands are present (ON), the Frizzled and LRP5/6 receptors recruit Dishevelled, which in turn inhibits the destruction complex, thereby enabling β-catenin stabilization, nuclear translocation, and activation of Wnt-responsive genes. (C) Notch signaling in primary cilia. Binding of Notch ligands (Jagged/Delta) triggers γ-secretase-mediated cleavage of the Notch receptor, thus releasing the NICD. The NICD translocates to the nucleus, where it associates with CSL transcription factors and drives the expression of Notch target genes. APC, adenomatous polyposis coli; CK1, casein kinase 1; GSK3β, glycogen synthase kinase 3β; Hh, hedgehog; IFT, intraflagellar transport; LRP5/6, lipoprotein receptor-related proteins 5 and 6; NICD, notch intracellular domain; PKA, protein kinase A; Ptch, patch; Smo, smoothened; Sufu, suppressor of fused homolog; TCF/LEF, T-cell factor/lymphoid enhancer-binding factor;
